Reaction: UDPglucose + Rebaudioside A <-> UDP + Rebaudioside I (SABIO-RK)

Stevia rebaudiana: Hexosyltransferases (EC 2.4.1), UGT76G1 (Q6VAB4). Source: Hydrophobic recognition allows the glycosyltransferase UGT76G1 to catalyze its substrate in two orientations (PMID 31324778).
  - UDPglucose + Rebaudioside A => Rebaudioside I + UDP